# sucrose:2,6-beta-D-fructan 6-beta-D-fructosyltransferase
KEGG reaction R05140

## Equation
D-Glucose + Levan <=> Sucrose + Levan

## Compounds
D-Glucose (C00031, C6H12O6)
Sucrose (C00089, C12H22O11)
Levan (C06215, C12H22O11(C6H10O5)n)

## Substrate-product pairs
D-Glucose / Sucrose (RC00077)

## Pathways
Starch and sucrose metabolism (map00500)
Metabolic pathways (map01100)

## Enzymes
levansucrase (EC 2.4.1.10)

## Orthologs
levansucrase (sacB, K00692)

## Comment
Same as: R06079

## Cross-references
RHEA: 13656
